Citric Acid Cycle in Blattabacterium cuenoti
Subsystem of González-Domenech2012_MetabolicNetwork_iCG230 (BioModels MODEL1110130001), a genome-scale metabolic model of Blattabacterium cuenoti. It holds 5 reactions and 12 genes.

reaction | equation | compartment | EC | gene rule | PMID
_2-Oxogluterate dehydrogenase | 2-Oxoglutarate + Coenzyme A_C21H32N7O16P3S + Nicotinamide adenine dinucleotide_C21H26N7O14P2 => CO2_CO2 + Nicotinamide adenine dinucleotide - reduced_C21H27N7O14P2 + Succinyl-CoA_C25H35N7O19P3S | cytosol | 1.2.1.52, 1.2.4.2, 1.8.1.4 | (BPLAN_045) or (BPLAN_005) and (BPLAN_486) or (BPLAN_421) and (BPLAN_044) | 19880743
succinyl-CoA synthetase (ADP-forming) | ATP_C10H12N5O13P3 + Coenzyme A_C21H32N7O16P3S + Succinate_C4H4O4 <=> ADP_C10H12N5O10P2 + Phosphate_HO4P + Succinyl-CoA_C25H35N7O19P3S | cytosol | 6.2.1.5 | BPLAN_049 and BPLAN_594 | 19880743
succinate dehydrogenase | Flavin adenine dinucleotide oxidized_C27H31N9O15P2 + Succinate_C4H4O4 <=> Flavin adenine dinucleotide reduced_C27H33N9O15P2 + Fumarate_C4H2O4 | cytosol | 1.3.99.1 | BPLAN_482 and BPLAN_481 and BPLAN_480 | 19880743
fumarase | Fumarate_C4H2O4 + H2O_H2O <=> L-Malate_C4H4O5 | cytosol | 4.2.1.2 | BPLAN_105 | 19880743
malate dehydrogenase | L-Malate_C4H4O5 + Nicotinamide adenine dinucleotide_C21H26N7O14P2 <=> H+_H + Nicotinamide adenine dinucleotide - reduced_C21H27N7O14P2 + Oxaloacetate_C4H2O5 | cytosol | 1.1.1.37 | BPLAN_024 | 19880743